# V-type proton ATPase subunit C 1 (gene ATP6V1C1, UniProt P21282, BMDBP00732)

Organism: Bos taurus
Type: enzyme
General function: Involved in ATP synthesis coupled proton transport
Specific function: Subunit of the peripheral V1 complex of vacuolar ATPase. Subunit C is necessary for the assembly of the catalytic sector of the enzyme and is likely to have a specific function in its catalytic activity. V-ATPase is responsible for acidifying a variety of intracellular compartments in eukaryotic cells.

## Associated metabolites
Hydrogen